SPC98 (SGD:S000005070)
Organism: Saccharomyces cerevisiae S288C
Type: Gene Ontology causal activity model

Annotated activities:
- SPC98 has gamma-tubulin binding [mutant phenotype: PMID 8670895]
- SPC98 has gamma-tubulin binding; input TUB4 [physical interaction: PMID 8670895]
- SPC98 acts in mitotic spindle organization [mutant phenotype: PMID 9153752]
- SPC98 acts in microtubule nucleation [direct assay: PMID 24842996]
Other statements:
- SPC98 (located in inner plaque of spindle pole body) [direct assay: PMID 9215630]
- SPC98 (located in outer plaque of spindle pole body) [direct assay: PMID 9215630]
- SPC98 (part of gamma-tubulin small complex) [physical interaction: PMID 9130700]